Target: VAV3
Organism: Homo sapiens
Identifier: Q9UKW4
Protein name: Guanine nucleotide exchange factor VAV3

Regulation collected from pathway and interaction resources:
1. EGFR (Epidermal growth factor receptor) acts on VAV3 [HINT, HPRD, NetPath, PhosphoPoint, SPIKE, Wang; PMID 22973453, 31585087, 11094073, 10938113, 12577067]
2. RHOA (Transforming protein RhoA) activates VAV3 [Adhesome, BioGRID, HINT, HPRD; PMID 10523675, 10592173, 32203420]
3. ERBB2 (Receptor tyrosine-protein kinase erbB-2) acts on VAV3 [DOMINO, HINT, PhosphoPoint, SPIKE; PMID 16273093, 22973453]
4. ERBB3 (Receptor tyrosine-protein kinase erbB-3) acts on VAV3 [DOMINO, HINT, PhosphoPoint, SPIKE; PMID 16273093, 22973453]
5. ITK (Tyrosine-protein kinase ITK/TSK) activates VAV3 [KEGG, TCRcuration, Wang; PMID 12186560, 23109003]
6. LAT (Linker for activation of T-cells family member 1) acts on VAV3 [TCRcuration; PMID 12186560, 23109003]
7. LCP2 (Lymphocyte cytosolic protein 2) activates VAV3 [HPRD, KEGG, NetPath, SPIKE, Wang; PMID 14757747, 15708849]
8. PLCG1 (1-phosphatidylinositol 4,5-bisphosphate phosphodiesterase gamma-1) activates VAV3 [Adhesome, HPRD, KEGG, NetPath, SPIKE, Wang; PMID 10592173, 11094073]
9. PTPN11 (Tyrosine-protein phosphatase non-receptor type 11) inhibits VAV3 [Adhesome, KEGG, NetPath, Wang; PMID 10592173, 12577067]
10. RAC1 (Ras-related C3 botulinum toxin substrate 1) activates VAV3 [Adhesome, HPRD; PMID 10523675, 10592173]
11. SH3BP2 (SH3 domain-binding protein 2) acts on VAV3 [HPRD, KEGG, NetPath, SPIKE, TCRcuration, Wang; PMID 14757747, 23109003]
12. SRC (Proto-oncogene tyrosine-protein kinase Src) activates VAV3 [PhosphoSite, SIGNOR, iPTMnet; PMID 11917103, 17998938]
13. IGF1R (Insulin-like growth factor 1 receptor) acts on VAV3 [HPRD, PhosphoPoint; PMID 11094073]
14. INSR (Insulin receptor) activates VAV3 [Adhesome, HPRD, PhosphoPoint, Wang; PMID 11094073]
15. PTPN6 (Tyrosine-protein phosphatase non-receptor type 6) inhibits VAV3 [Adhesome, Cui2007, KEGG, Wang; PMID 10592173]
16. ROS1 (Proto-oncogene tyrosine-protein kinase ROS) acts on VAV3 [HPRD, PhosphoPoint; PMID 11094073]
17. SYK (Tyrosine-protein kinase SYK) activates VAV3 [Adhesome, KEGG, Wang; PMID 10592173]
18. Signalling regulators without a cited paper, each inhibits VAV3: AMBP, HRC, IVNS1ABP [KEGG]; PTPN12 [Wang]
19. Signalling regulators without a cited paper, each activates VAV3: CD19 [KEGG, Wang]; CD44, LYN, RAP1A, TERF2IP [KEGG]; CSF1R, FYN, ITGAL, ITGB2, MAPK1, PIK3CA, PLCG2, TEC, TXK [Wang]
20. FOXP3 (Forkhead box protein P3) regulates transcription of VAV3 [HTRIdb; PMID 20554955]
21. STAT6 (Signal transducer and activator of transcription 6) regulates transcription of VAV3 [PAZAR; PMID 21828071]
22. TP53 (Cellular tumor antigen p53) regulates transcription of VAV3 [HOCOMOCO, JASPAR, PAZAR, DoRothEA confidence C; PMID 21394211]
23. hsa-miR-499;hsa-miR-499-5p targets the mRNA of VAV3 [miRTarBase; PMID 26972445, 33408524]
24. hsa-miR-499b-5p targets the mRNA of VAV3 [miRTarBase; PMID 26972445, 33408524]
25. hsa-miR-27a* targets the mRNA of VAV3 [miRTarBase; PMID 32546573]
26. hsa-miR-27b targets the mRNA of VAV3 [miRTarBase; PMID 31959200]
27. hsa-miR-340-5p targets the mRNA of VAV3 [miRTarBase; PMID 31959200]
28. Phosphorylation at Tyr173 by SRC [PhosphoSite, SIGNOR; PMID 17998938]
29. Binding partners, no direction known: BLNK [KEGG, Wang]; CBLB [HuRI, NetPath; PMID 12577067]; GAB2 [Cui2007, Wang]; GRB2 [Adhesome, BioGRID, DOMINO, HINT, HPRD, HuRI, IntAct, Lit-BM-17, NetPath, SPIKE, Wang; PMID 11094073, 12577067, 18654987, 20936779, 21706016, 32296183, 17145710]; PIK3R1 [HPRD, NetPath, Wang; PMID 11094073]; SHC1 [Adhesome, HPRD, NetPath, Wang; PMID 11094073, 12577067]; TCF7L2 [Cui2007, Wang]; ZYX [Adhesome, HPRD, SPIKE, Wang; PMID 8622875, 16713569]

Intercellular roles and location: intracellular
NetPath pathways: B cell receptor (BCR); Brain-derived neurotrophic factor (BDNF); Epidermal growth factor receptor (EGFR); Receptor activator of nuclear factor kappa-B ligand (RANKL); T Cell Receptor (TCR); Tumor necrosis factor (TNF) alpha
SignaLink pathways: T-cell receptor